MNXR204366: reaction in the MetaNetX namespace

Reaction: 3-Hydroxy-2,6-dimethyl-5-methylene-heptanoyl-CoA = cis-2-Methyl-5-isopropylhexa-2,5-dienoyl-CoA + 4 H(+) + H2O
Mass and charge balanced.
Compounds:
- 3-Hydroxy-2,6-dimethyl-5-methylene-heptanoyl-CoA (MNXM1104611; keggC:C11947), C31H52N7O18P3S, charge 0, SMILES C=C(CC(O)C(C)C(=O)SCCNC(=O)CCNC(=O)[C@H](O)C(C)(C)COP(=O)(O)OP(=O)(O)OC[C@H]1O[C@@H](N2C=NC3=C2N=CN=C3N)[C@H](O)[C@@H]1OP(=O)(O)O)C(C)C
- cis-2-Methyl-5-isopropylhexa-2,5-dienoyl-CoA (MNXM1560572; vmhM:c2m26dcoa), C31H46N7O17P3S, charge -4, SMILES C=C(C/C=C(\C)C(=O)SCCN=C([O-])CCN=C([O-])[C@H](O)C(C)(C)COP(=O)(O)OP(=O)(O)OC[C@H]1O[C@@H](N2C=NC3=C(N)N=CN=C32)[C@@H](O)C1OP(=O)([O-])[O-])C(C)C
- H(+) (MNXM1; mnx:PROTON), H, charge 1, SMILES [H+]
- H2O (WATER; mnx:WATER), H2O, charge 0, SMILES [H]O[H]

The same reaction in each source database:
- VMH C2M26DCOAHLm: Water + cis-2-Methyl-5-isopropylhexa-2,5-dienoyl-CoA => 3-Hydroxy-2,6-dimethyl-5-methylene-heptanoyl-CoA
- VMH C2M26DCOAHLx: Water + cis-2-Methyl-5-isopropylhexa-2,5-dienoyl-CoA => 3-Hydroxy-2,6-dimethyl-5-methylene-heptanoyl-CoA
